MNXR188728: Pyruvate kinase(2)

Reaction: UTP + pyruvate = UDP + H(+) + phosphoenolpyruvate
Mass and charge balanced.
Compounds:
- UTP (MNXM1101474; chebi:46398), C9H11N2O15P3, charge -4, SMILES O=C1C=CN([C@@H]2O[C@H](COP(=O)([O-])OP(=O)([O-])OP(=O)([O-])[O-])[C@@H](O)[C@H]2O)C(=O)N1
- pyruvate (MNXM23; chebi:15361), C3H3O3, charge -1, SMILES CC(=O)C(=O)[O-]
- UDP (MNXM1102128; chebi:58223), C9H11N2O12P2, charge -3, SMILES O=C1C=CN([C@@H]2O[C@H](COP(=O)([O-])OP(=O)([O-])[O-])[C@@H](O)[C@H]2O)C(=O)N1
- H(+) (MNXM1; mnx:PROTON), H, charge 1, SMILES [H+]
- phosphoenolpyruvate (MNXM73; chebi:58702), C3H2O6P, charge -3, SMILES C=C(OP(=O)([O-])[O-])C(=O)[O-]
EC numbers: 2.7.1.40 (pyruvate kinase)

The same reaction in each source database:
- BiGG PYK2 (Pyruvate kinase(2)): Pyruvate + UTP C9H11N2O15P3 = H+ + Phosphoenolpyruvate + UDP C9H11N2O12P2
- KEGG R00659 (UTP:pyruvate 2-O-phosphotransferase): UTP + Pyruvate <=> UDP + Phosphoenolpyruvate
- Rhea 56948: UTP + pyruvate = phosphoenolpyruvate + UDP + H(+)
- SABIO-RK 53: Pyruvate + UTP = Phosphoenolpyruvate + UDP
- ModelSEED rxn00460 (UTP:pyruvate 2-O-phosphotransferase; R00659; UTP:pyruvate O2-phosphotransferase): Pyruvate + UTP = UDP + Phosphoenolpyruvate + H+
- VMH r0165: h + UDP + Phosphoenolpyruvate => Pyruvate + UTP
